EC 1.4.3.4: monoamine oxidase (BRENDA) (part 9 of 32)

Inhibitors (-) (continued):
- 2-(2-cyclopentylidenehydrazinyl)-4-(4-fluorophenyl)-1,3-thiazole; Homo sapiens [Chimenti 2010a]
- 2-(2-cyclopentylidenehydrazinyl)-4-(4-methoxyphenyl)-1,3-thiazole; Homo sapiens [Chimenti 2010a]
- 2-(2-cyclopentylidenehydrazinyl)-4-(4-methylphenyl)-1,3-thiazole; Homo sapiens [Chimenti 2010a]
- 2-(2-cyclopentylidenehydrazinyl)-4-(4-nitrophenyl)-1,3-thiazole; Homo sapiens [Chimenti 2010a]
- 2-(2-cyclopentylidenehydrazinyl)-4-phenyl-1,3-thiazole; Homo sapiens [Chimenti 2010a]
- 2-(2-ethoxylpyridin-3-yl)-4-(nonan-5-yl)-4H-1,3,4-oxadiazin-5(6H)-one; Homo sapiens [Ke 2009]
- 2-(3,4,5-trimethoxyphenyl)-4-(nonan-5-yl)-4H-1,3,4-oxadiazin-5(6H)-one; Homo sapiens [Ke 2009]
- 2-(3,5-dimethylphenyl)-4-(nonan-5-yl)-4H-1,3,4-oxadiazin-5(6H)-one; Homo sapiens [Ke 2009]
- 2-(3-methylphenyl)-4-(butoxycarbonylethyl)-4H-1,3,4-oxadiazin-5(6H)-one; Homo sapiens [Ke 2009]
- 2-(3-nitrophenyl)-9H-indeno[2,1-d]pyrimidin-9-one (12% inhibition at 0.001 mM; 5% inhition at 0.001 mM); Rattus norvegicus [Carotti 2007]
- 2-(4'-benzyloxyphenyl)thiomorpholin-5-one; Homo sapiens, Rattus norvegicus [Luehr 2010]
- 2-(4'-benzyloxyphenyl)thiomorpholine oxalate; Homo sapiens, Rattus norvegicus [Luehr 2010]
- 2-(4'-butoxyphenyl)thiomorpholin-5-one; Homo sapiens, Rattus norvegicus [Luehr 2010]
- 2-(4'-butoxyphenyl)thiomorpholine oxalate; Homo sapiens, Rattus norvegicus [Luehr 2010]
- 2-(4'-ethoxyphenyl)thiomorpholin-5-one; Homo sapiens, Rattus norvegicus [Luehr 2010]
- 2-(4'-ethoxyphenyl)thiomorpholine oxalate; Homo sapiens, Rattus norvegicus [Luehr 2010]
- 2-(4'-methoxyphenyl)thiomorpholin-5-one; Homo sapiens, Rattus norvegicus [Luehr 2010]
- 2-(4'-methoxyphenyl)thiomorpholine oxalate; Homo sapiens, Rattus norvegicus [Luehr 2010]
- 2-(4'-propoxyphenyl)thiomorpholin-5-one; Homo sapiens, Rattus norvegicus [Luehr 2010]
- 2-(4'-propoxyphenyl)thiomorpholine oxalate; Homo sapiens, Rattus norvegicus [Luehr 2010]
- 2-(4,5-dihydroimidazol-2-yl)-isoquinoline (reversible non-competitive/mixed inhibitor); Homo sapiens [Ramsay 2011]
- 2-(4,5-dihydroimidazol-2-yl)-quinoline (reversible non-competitive/mixed inhibitor); Homo sapiens [Ramsay 2011]
- 2-(4-bromophenyl)cyclopropanamine; Homo sapiens [Gooden 2008]
- 2-(4-chlorophenyl)-4-(nonan-5-yl)-4H-1,3,4-oxadiazin-5(6H)-one; Homo sapiens [Ke 2009]
- 2-(4-chlorophenyl)-N-cyclohexyl-2-(3-ethynyl-2-oxo-4-phenylquinolin-1(2H)-yl)acetamide (selective for MAO-B); Rattus norvegicus [Sunal 2007]
- 2-(4-ethylphenyl)-4-(cyanoethyl)-4H-1,3,4-oxadiazin-5(6H)-one; Homo sapiens [Ke 2009]
- 2-(4-ethylphenyl)-4-(nonan-5-yl)-4H-1,3,4-oxadiazin-5(6H)-one; Homo sapiens [Ke 2009]
- 2-(4-fluorophenyl)-4-(cyanoethyl)-4H-1,3,4-oxadiazin-5(6H)-one; Homo sapiens [Ke 2009]
- 2-(4-methoxyphenyl)cyclopropanamine; Homo sapiens [Gooden 2008]
- 2-(4-methylphenyl)-3-propanoyl-1-(propanoyloxy)-1H-indole-5,6-dicarbonitrile; Homo sapiens [Chirkova 2018]
- 2-(5,7-dibromobenzofuran-2-yl)-imidazoline (reversible non-competitive/mixed inhibitor); Homo sapiens [Ramsay 2011]
- 2-(7-[(3-chlorobenzyl)oxy]-2-oxo-2H-chromen-4-yl)-N,N-dimethylacetamide; Rattus norvegicus [Pisani 2009]
- 2-(7-[(3-chlorobenzyl)oxy]-2-oxo-2H-chromen-4-yl)-N-methylacetamide; Rattus norvegicus [Pisani 2009]
- 2-(7-[(3-chlorobenzyl)oxy]-2-oxo-2H-chromen-4-yl)acetamide; Rattus norvegicus [Pisani 2009]
- 2-(7-[(3-fluorobenzyl)oxy]-2-oxo-2H-chromen-4-yl)acetamide; Rattus norvegicus [Pisani 2009]
- 2-(7-[(3-fluorobenzyl)oxy]-2-oxo-2H-chromen-4-yl)propanamide; Rattus norvegicus [Pisani 2009]
- 2-(7-[(3-hydroxybenzyl)oxy]-2-oxo-2H-chromen-4-yl)acetamide; Rattus norvegicus [Pisani 2009]
- 2-(aminooxy)-1-(3,4-dimethoxyphenyl)ethanol; Homo sapiens [Dunkel 2008]
- 2-(aminooxy)-1-phenylethanol; Homo sapiens [Dunkel 2008]
- 2-(benzo[d][1,3]dioxol-5-yl)-4-(nonan-5-yl)-4H-1,3,4-oxadiazin-5(6H)-one; Homo sapiens [Ke 2009]
- 2-(methyl[4-[(E)-(prop-2-yn-1-ylimino)methyl]phenyl]amino)ethanol; Homo sapiens [Jia 2010]
- 2-(naphthalen-1-yl)cyclopropanamine; Homo sapiens [Gooden 2008]
- 2-(naphthalen-2-yl)-4-(nonan-5-yl)-4H-1,3,4-oxadiazin-5(6H)-one; Homo sapiens [Ke 2009]
- 2-(thiophen-3-yl)cyclopropanamine; Homo sapiens [Gooden 2008]
- 2-[(1E,3E)-4-(3-chlorophenyl)buta-1,3-dien-1-yl]-3,5,7-trimethyl-3H-imidazo[4,5-c]pyridine-4,6(5H,7H)-dione; Homo sapiens [Petzer 2009]
- 2-[(2E)-2-(2-methylcyclohexylidene)hydrazinyl]-4-(4-methylphenyl)-1,3-thiazole; Homo sapiens [Chimenti 2010a]
- 2-[(2E)-2-(2-methylcyclohexylidene)hydrazinyl]-4-(4-nitrophenyl)-1,3-thiazole; Homo sapiens [Chimenti 2010a]
- 2-[(2E)-2-(2-methylcyclohexylidene)hydrazinyl]-4-phenyl-1,3-thiazole; Homo sapiens [Chimenti 2010a]
- 2-[(E)-(prop-2-yn-1-ylimino)methyl]benzene-1,4-diol; Homo sapiens [Jia 2010]
- 2-[(E)-2-(4-bromophenyl)vinyl]-1-methyl-1H-benzimidazole; Papio hamadryas [van den Berg 2007]
- 2-[(E)-2-(4-chlorophenyl)vinyl]-1-methyl-1H-benzimidazole; Papio hamadryas [van den Berg 2007]
- 2-[(E)-2-(4-fluorophenyl)vinyl]-1-methyl-1H-benzimidazole; Papio hamadryas [van den Berg 2007]
- 2-[(E)-2-(4-methoxyphenyl)vinyl]-1-methyl-1H-benzimidazole; Papio hamadryas [van den Berg 2007]
- 2-[1-(4-chlorophenyl)-5-(2,3-dimethoxyphenyl)-4,5-dihydro-1H-pyrazol-3-yl]phenol (IC50: 0.008 mM, MAO-A; IC50: 0.3 mM, MAO-B); Bos taurus [Chimenti 2006b]
- 2-[1-(4-chlorophenyl)-5-(2,4-dichlorophenyl)-4,5-dihydro-1H-pyrazol-3-yl]phenol (IC50: 0.009 mM, MAO-A; IC50: 0.3 mM, MAO-B); Bos taurus [Chimenti 2006b]
- 2-[1-(4-chlorophenyl)-5-(2-methoxyphenyl)-4,5-dihydro-1H-pyrazol-3-yl]phenol (IC50: 0.0094 mM, MAO-A; IC50: 0.48 mM, MAO-B); Bos taurus [Chimenti 2006b]
- 2-[1-(4-chlorophenyl)-5-(2-nitrophenyl)-4,5-dihydro-1H-pyrazol-3-yl]phenol (IC50: 0.025 mM, MAO-B; IC50: 0.097 mM, MAO-A); Bos taurus [Chimenti 2006b]
- 2-[1-(4-chlorophenyl)-5-(3-methoxyphenyl)-4,5-dihydro-1H-pyrazol-3-yl]phenol (IC50: 0.098 mM, MAO-A; IC50: 2.0 mM, MAO-B); Bos taurus [Chimenti 2006b]
- 2-[1-(4-chlorophenyl)-5-(3-nitrophenyl)-4,5-dihydro-1H-pyrazol-3-yl]phenol (IC50: 0.013 mM, MAO-A; IC50: 3.8 mM, MAO-B); Bos taurus [Chimenti 2006b]
- 2-[1-(4-chlorophenyl)-5-(4-methoxyphenyl)-4,5-dihydro-1H-pyrazol-3-yl]phenol (IC50: 0.09 mM, MAO-A; IC50: 1.0 mM, MAO-B); Bos taurus [Chimenti 2006b]
- 2-[1-(4-chlorophenyl)-5-(4-methylphenyl)-4,5-dihydro-1H-pyrazol-3-yl]phenol (IC50: 0.094 mM, MAO-A; IC50: 1.8 mM, MAO-B); Bos taurus [Chimenti 2006b]
- 2-[1-(4-chlorophenyl)-5-(4-nitrophenyl)-4,5-dihydro-1H-pyrazol-3-yl]phenol (IC50: 0.088 mM, MAO-A; IC50: 0.2 mM, MAO-B); Bos taurus [Chimenti 2006b]
- 2-[1-(4-chlorophenyl)-5-[4-(dimethylamino)phenyl]-4,5-dihydro-1H-pyrazol-3-yl]phenol (IC50: 0.0095 mM, MAO-A); Bos taurus [Chimenti 2006b]
- 2-[1-acetyl-5-(2,4-dimethoxyphenyl)-4,5-dihydro-1H-pyrazol-3-yl]phenol (IC50: 0.0000086 mM, MAO-A; IC50: 0.1 mM, MAO-B); Bos taurus [Chimenti 2006b]
- 2-[1-acetyl-5-(2-methylphenyl)-4,5-dihydro-1H-pyrazol-3-yl]benzene-1,3-diol (IC50: 0.00001 mM, MAO-A; IC50: 0.0001 mM, MAO-B); Bos taurus [Chimenti 2006b]
- 2-[1-acetyl-5-(2-methylphenyl)-4,5-dihydro-1H-pyrazol-3-yl]phenol (IC50: 0.000008 mM, MAO-A; IC50: 0.019 mM, MAO-B); Bos taurus [Chimenti 2006b]
- 2-[1-acetyl-5-(3,4-dimethoxyphenyl)-4,5-dihydro-1H-pyrazol-3-yl]phenol (IC50: 0.0001 mM, MAO-A; IC50: 0.04 mM, MAO-B); Bos taurus [Chimenti 2006b]
- 2-[1-acetyl-5-(3-methylphenyl)-4,5-dihydro-1H-pyrazol-3-yl]benzene-1,3-diol (IC50: 0.000028 mM, MAO-A; IC50: 0.00006 mM, MAO-B); Bos taurus [Chimenti 2006b]
- 2-[1-acetyl-5-(3-methylphenyl)-4,5-dihydro-1H-pyrazol-3-yl]phenol (IC50: 0.000009 mM, MAO-A; IC50: 0.0072 mM, MAO-B); Bos taurus [Chimenti 2006b]
- 2-[1-acetyl-5-(4-chlorophenyl)-4,5-dihydro-1H-pyrazol-3-yl]benzene-1,3-diol (IC50: 0.002 mM, MAO-A; IC50: 0.1 mM, MAO-B); Bos taurus [Chimenti 2006b]
- 2-[1-acetyl-5-(4-chlorophenyl)-4,5-dihydro-1H-pyrazol-3-yl]phenol (IC50: 0.0000088 mM, MAO-A; IC50: 0.1 mM, MAO-B); Bos taurus [Chimenti 2006b]
- 2-[1-acetyl-5-(4-methoxyphenyl)-4,5-dihydro-1H-pyrazol-3-yl]benzene-1,3-diol (IC50: 0.0001 mM, MAO-A; IC50: 0.06 mM, MAO-B); Bos taurus [Chimenti 2006b]
- 2-[2-(4-methylcyclohexylidene)hydrazinyl]-4-(4-methylphenyl)-1,3-thiazole; Homo sapiens [Chimenti 2010a]
- 2-[2-(4-methylcyclohexylidene)hydrazinyl]-4-(4-nitrophenyl)-1,3-thiazole; Homo sapiens [Chimenti 2010a]
- 2-[2-(4-methylcyclohexylidene)hydrazinyl]-4-phenyl-1,3-thiazole; Homo sapiens [Chimenti 2010a]
- 2-[2-oxo-7-(pyridin-3-ylmethoxy)-2H-chromen-4-yl]acetamide; Rattus norvegicus [Pisani 2009]
- 2-[2-oxo-7-(pyridin-4-ylmethoxy)-2H-chromen-4-yl]acetamide; Rattus norvegicus [Pisani 2009]
- 2-[4-(trifluoromethyl)phenyl]cyclopropanamine; Homo sapiens [Gooden 2008]
- 2-[5-(3-bromophenyl)-1-(4-chlorophenyl)-4,5-dihydro-1H-pyrazol-3-yl]phenol (IC50: 0.089 mM, MAO-A; IC50: 0.25 mM, MAO-B); Bos taurus [Chimenti 2006b]
- 2-[5-(4-bromophenyl)-1-(4-chlorophenyl)-4,5-dihydro-1H-pyrazol-3-yl]phenol (IC50: 0.12 mM, MAO-A; IC50: 1 mM, MAO-B); Bos taurus [Chimenti 2006b]
- 2-[6-[(3-chlorobenzyl)oxy]-1-benzofuran-3-yl]-N-methylacetamide; Rattus norvegicus [Pisani 2013]
- 2-[7-(3-chlorobenzyloxy)-2-oxo-2H-chromen-4-yl]acetohydrazide; Rattus norvegicus [Pisani 2009]
- 2-[7-(benzyloxy)-2-oxo-2H-chromen-4-yl]-N,N-dimethylacetamide; Rattus norvegicus [Pisani 2009]
- 2-[7-(benzyloxy)-2-oxo-2H-chromen-4-yl]-N-methylacetamide; Rattus norvegicus [Pisani 2009]
- 2-[7-(benzyloxy)-2-oxo-2H-chromen-4-yl]acetamide; Rattus norvegicus [Pisani 2009]
- 2-[7-(benzyloxy)-2-oxo-2H-chromen-4-yl]acetohydrazide; Rattus norvegicus [Pisani 2009]
- 2-[7-(benzyloxy)-2-oxo-2H-chromen-4-yl]propanamide; Rattus norvegicus [Pisani 2009]
- 2-bromo-N-(2-morpholinoethyl)nicotinamide; Rattus norvegicus [Shi 2010]
- 2-bromo-N-(3-morpholinopropyl)nicotinamide; Rattus norvegicus [Shi 2010]
- 2-Bromoethylamine (complete inhibition at 0.01 mM); Narcissus tazetta [Cui 2013]
- 2-chloro-5-[(E)-(prop-2-yn-1-ylimino)methyl]phenol; Homo sapiens [Jia 2010]
- 2-chloro-6-methyl-N-(2-morpholinoethyl)nicotinamide; Rattus norvegicus [Shi 2010]
- 2-chloro-6-methyl-N-(3-morpholinopropyl)nicotinamide; Rattus norvegicus [Shi 2010]
- 2-chloro-N'-(nonan-5-yl)benzohydrazide; Homo sapiens [Ke 2009]
- 2-chloro-N-(2-morpholinoethyl)nicotinamide; Rattus norvegicus [Shi 2010]
- 2-chloro-N-(3-morpholinopropyl)nicotinamide; Rattus norvegicus [Shi 2010]
- 2-ethoxy-6-[(E)-(prop-2-yn-1-ylimino)methyl]phenol; Homo sapiens [Jia 2010]
- 2-ethoxy-N'-(nonan-5-yl)nicotinohydrazide; Homo sapiens [Ke 2009]
- 2-ethylaminobenzylamine dihydrochloride; Rattus norvegicus [Bertini 2005]
- 2-hydrazinyl-4-(3-nitrophenyl)-1,3-thiazole (0.1 mM, pH 7.4, 10% inhibition; 0.1 mM, pH 7.4, 6% inhibition); Homo sapiens [Qazi 2021]
- 2-hydroxy-N-(2-morpholinoethyl)nicotinamide; Rattus norvegicus [Shi 2010]
- 2-hydroxy-N-(3-morpholinopropyl)nicotinamide; Rattus norvegicus [Shi 2010]
- 2-hydroxyquinoline (reversible by dialysis); Bos taurus [Erwin 1967]
- 2-methoxyphenol (IC50: 0.175 mM, monoamine oxidase A; IC50: above 0.5 mM, monoamine oxidase B); Homo sapiens [Tao 2005]
- 2-methyl-5-methylaniline (IC50: 0.15 mM, monoamine oxidase A; IC50: above 0.5 mM); Homo sapiens [Tao 2005]
- 2-methyl-9H-indeno[2,1-d]pyrimidin-9-one; Rattus norvegicus [Carotti 2007]
- 2-methylaminobenzylamine dihydrochloride; Rattus norvegicus [Bertini 2005]
- 2-methylbenzaldehyde (4-methyl-1,3-thiazol-2-yl)hydrazone (pKi: 7.45); Homo sapiens [Chimenti 2007]
- 2-methylbenzaldehyde (4-phenyl-1,3-thiazol-2-yl)hydrazone (pKi: 7.18); Homo sapiens [Chimenti 2007]
- 2-oxo-2H-chromen-7-yl benzenesulfonate; Homo sapiens [Novaroli 2005]
- 2-oxo-N-(2,3,5,6-tetrafluoropyridin-4-yl)-2H-chromene-3-carboxamide; Homo sapiens [Chimenti 2009a]
- 2-oxo-N-(pentafluorophenyl)-2H-chromene-3-carboxamide; Homo sapiens [Chimenti 2009a]
- 2-oxo-N-(propan-2-yl)-2H-chromene-3-carboxamide; Homo sapiens [Chimenti 2009a]
- 2-oxo-N-[3-(trifluoromethyl)phenyl]-2H-chromene-3-carboxamide; Homo sapiens [Chimenti 2009a]
- 2-oxo-N-[4-(propan-2-yl)phenyl]-2H-chromene-3-carboxamide; Homo sapiens [Chimenti 2009a]
- 2-phenyl-2H-indeno[1,2-c]pyridazine-3,5-dione (46% inhibition at 0.05 mM); Rattus norvegicus [Carotti 2007]
- 2-phenyl-4-(cyanoethyl)-4H-1,3,4-oxadiazin-5(6H)-one; Homo sapiens [Ke 2009]
- 2-phenyl-5H-indeno[1,2-d]pyrimidine (37% inhibition at 0.02 mM); Rattus norvegicus [Carotti 2007]
- 2-phenyl-9H-indeno[2,1-d]pyrimidine; Rattus norvegicus [Carotti 2007]
- 2-phenyl-N-(1H-pyrrol-2-ylmethyl)ethanamine; Bos taurus [La Regina 2007]
- 2-phenylcyclopropylamine (moderate isoenzyme selectivity; moderate isoenzyme selectivity); Homo sapiens [Ramsay 2018]
- 2-phenylcyclopropylamine (the inhibitor forms an adduct that allows reoxidation of the flavin on denaturation); Homo sapiens [Vintem 2005]
- 2-Phenylethylamine (time-dependent, slowly reversible suicide inhibition. Addition of 2-phenylethylamine (10mM) to the enzyme results in immediate bleaching of the absorbance peak at 460 nm, a consequence of rapid reduction of the flavin cofactor by 2-phenylethylamine at steady state); Homo sapiens [McDonald 2010]
- 2-phenylthiomorpholin-5-one; Homo sapiens, Rattus norvegicus [Luehr 2010]
- 2-phenylthiomorpholine oxalate; Homo sapiens, Rattus norvegicus [Luehr 2010]
- 2-{1-(4-chlorophenyl)-5-[4-(dimethylamino)phenyl]-4,5-dihydro-1H-pyrazol-3-yl}phenol (IC50: 0.4 mM, MAO-B); Bos taurus [Chimenti 2006b]
- 2-{[(3,4-dimethyl-2-oxo-2H-chromen-7-yl)oxy]methyl}benzonitrile; Homo sapiens [Novaroli 2005]
- 3,3'-[[4-(aminomethyl)pyridine-3,5-diyl]bis(oxy)]dipropan-1-ol dihydrochloride; Rattus norvegicus [Bertini 2005]
- 3,4,5-trimethoxy-N'-(nonan-5-yl)benzohydrazide; Homo sapiens [Ke 2009]
- 3,4-dichloro-N-(2-methyl-1H-indol-5-yl)benzamide; Homo sapiens [Prins 2010]
- 3,4-dimethoxy-(benzylidene)-prop-2-ynylamine; Homo sapiens [Jia 2010]
- 3,4-dimethoxyaniline (IC50: 0.131 mM, monoamine oxidase A); Homo sapiens [Tao 2005]
- 3,4-dimethoxybenzaldehyde (4-methyl-1,3-thiazol-2-yl)hydrazone (pKi: 7.88); Homo sapiens [Chimenti 2007]
- 3,4-dimethoxybenzaldehyde (4-phenyl-1,3-thiazol-2-yl)hydrazone (pKi: 7.52); Homo sapiens [Chimenti 2007]
- 3,4-dimethyl-2-oxo-2H-chromen-7-yl 4-methoxybenzenesulfonate; Homo sapiens [Novaroli 2005]
- 3,4-dimethyl-2-oxo-2H-chromen-7-yl benzenesulfonate; Homo sapiens [Novaroli 2005]
- 3,4-dimethyl-7-(2-oxo-2-phenylethoxy)-2H-chromen-2-one; Homo sapiens [Novaroli 2005]
- 3,4-dimethyl-7-(2-phenoxyethoxy)-2H-chromen-2-one (pIC50 for MAO-A: 4.99; pIC50 for MAO-B: 7.57); Rattus norvegicus [Catto 2006]
- 3,4-dimethyl-7-(2-phenylethyl)-2H-chromen-2-one (pIC50 for MAO-A: 5.15; pIC50 for MAO-B: 6.34); Rattus norvegicus [Catto 2006]
- 3,4-dimethyl-7-[(3-nitrobenzyl)oxy]-2H-chromen-2-one; Homo sapiens [Novaroli 2005]
- 3,4-dimethyl-7-[(pentafluorobenzyl)oxy]-2H-chromen-2-one; Homo sapiens [Novaroli 2005]
- 3,4-dimethyl-7-phenoxy-2H-chromen-2-one (pIC50 for MAO-A: 4.5; pIC50 for MAO-B: 5.49); Rattus norvegicus [Catto 2006]
- 3,4-dimethyl-7-{[3-(trifluoromethoxy)benzyl]oxy}-2H-chromen-2-one; Homo sapiens [Novaroli 2005]
- 3,5,7-trimethyl-2-[(1E,3E)-4-phenylbuta-1,3-dien-1-yl]-3H-imidazo[4,5-c]pyridine-4,6(5H,7H)-dione; Homo sapiens [Petzer 2009]
- 3,5-bis(4-methylphenyl)-4,5-dihydro-1H-pyrazole-1-carbothioamide; Bos taurus [Chimenti 2005]
- 3,5-di-2-thienyl-4,5-dihydro-1H-pyrazole-1-carbothioamide; Bos taurus [Chimenti 2005]
- 3,5-dimethyl-(1H-pyrrol-2-ylmethylene)-prop-2-ynyl-amine; Homo sapiens [Jia 2010]
- 3,5-dimethyl-N'-(nonan-5-yl)benzohydrazide; Homo sapiens [Ke 2009]
- 3,5-diphenyl-1-propionyl-4,5-dihydro-1H-pyrazole; Bos taurus [Chimenti 2008]
- 3-(1-piperidinyl)-4-aminomethylpyridine dihydrochloride hemihydrate; Rattus norvegicus [Bertini 2005]
- 3-(2,4-dimethoxyphenyl)-1-phenyl-4,5-dihydro-1H-pyrazole (IC50: 0.0018 mM, MAO-A; IC50: 0.04 mM, MAO-B); Bos taurus [Chimenti 2006b]
- 3-(2-chlorophenyl)-1-phenyl-4,5-dihydro-1H-pyrazole (IC50: 0.01 mM, MAO-A; IC50: 0.5 mM, MAO-B); Bos taurus [Chimenti 2006b]
- 3-(2-chlorophenyl)-5H-indeno[1,2-c]pyridazin-5-one; Homo sapiens [Novaroli 2005]
- 3-(2-furyl)-2-(N-allylthiocarbamoyl)-3,3a,4,5,6,7-hexahydro-2H-indazol; Rattus norvegicus [Goekhan-Kelekci 2009]
- 3-(2-furyl)-2-(N-ethylthiocarbamoyl)-3,3a,4,5,6,7-hexahydro-2H-indazol; Rattus norvegicus [Goekhan-Kelekci 2009]
- 3-(2-furyl)-2-(N-methylthiocarbamoyl)-3,3a,4,5,6,7-hexahydro-2H-indazol; Rattus norvegicus [Goekhan-Kelekci 2009]
- 3-(2-furyl)-2-(N-phenylthiocarbamoyl)-3,3a,4,5,6,7-hexahydro-2H-indazol; Rattus norvegicus [Goekhan-Kelekci 2009]
- 3-(2-furyl)-2-thiocarbamoyl-2,3,4,5,6,7-hexahydro-1H-indazol; Rattus norvegicus [Goekhan-Kelekci 2009]
- 3-(2-naphthyl)-5H-indeno[1,2-c]pyridazin-5-one; Homo sapiens [Novaroli 2005]
- 3-(2-nitrophenyl)-5H-indeno[1,2-c]pyridazin-5-one; Homo sapiens [Novaroli 2005]
- 3-(2-thienyl)-2-(N-allylthiocarbamoyl)-3,3a,4,5,6,7-hexahydro-2H-indazol; Rattus norvegicus [Goekhan-Kelekci 2009]
- 3-(2-thienyl)-2-(N-ethylthiocarbamoyl)-3,3a,4,5,6,7-hexahydro-2H-indazol; Rattus norvegicus [Goekhan-Kelekci 2009]
- 3-(2-thienyl)-2-(N-methylthiocarbamoyl)-3,3a,4,5,6,7-hexahydro-2H-indazol; Rattus norvegicus [Goekhan-Kelekci 2009]
- 3-(2-thienyl)-2-thiocarbamoyl-2,3,4,5,6,7-hexahydro-1H-indazol; Rattus norvegicus [Goekhan-Kelekci 2009]
- 3-(3,4-dimethoxyphenyl)-1-phenyl-4,5-dihydro-1H-pyrazole (IC50: 0.003 mM, MAO-A; IC50: 0.017 mM, MAO-B); Bos taurus [Chimenti 2006b]
- 3-(3-aminophenyl)-9H-indeno[1,2-e][1,2,4]triazin-9-one (12% inhibition at 0.01 mM; 17% inhibition at 0.01 mM); Rattus norvegicus [Carotti 2007]
- 3-(3-bromophenyl)-1-methyl-1H-pyrrole; Papio hamadryas [Ogunrombi 2008]
- 3-(3-bromophenyl)-5H-indeno[1,2-c]pyridazin-5-one; Homo sapiens [Novaroli 2005]
- 3-(3-chlorophenyl)-1-methyl-1H-pyrrole; Papio hamadryas [Ogunrombi 2008]
- 3-(3-fluorophenyl)-1-methyl-1H-pyrrole; Papio hamadryas [Ogunrombi 2008]
- 3-(3-fluorophenyl)-5H-indeno[1,2-c]pyridazin-5-one; Homo sapiens [Novaroli 2005]
- 3-(3-methoxyphenyl)-1-methyl-1H-pyrrole; Papio hamadryas [Ogunrombi 2008]
- 3-(3-methoxyphenyl)-1-phenyl-4,5-dihydro-1H-pyrazole (IC50: 0.000014 mM, MAO-A; IC50: 0.001 mM, MAO-B); Bos taurus [Chimenti 2006b]
- 3-(3-methoxyphenyl)-5H-indeno[1,2-c]pyridazin-5-one; Homo sapiens [Novaroli 2005]
- 3-(3-methylphenyl)-1-phenyl-4,5-dihydro-1H-pyrazole (IC50: 0.09 mM, MAO-A; IC50: 0.98 mM, MAO-B); Bos taurus [Chimenti 2006b]
- 3-(3-nitrophenyl)-5H-indeno[2,1-e][1,2,4]triazin-5-one (3% inhibition at 0.01 mM); Rattus norvegicus [Carotti 2007]
- 3-(3-nitrophenyl)-9H-indeno[1,2-e][1,2,4]triazin-9-one (23% inhibition at 0.01 mM); Rattus norvegicus [Carotti 2007]
- 3-(3-tert-butylphenyl)-1-methyl-1H-pyrrole; Papio hamadryas [Ogunrombi 2008]
- 3-(4-bromophenyl)-1-methyl-1H-pyrrole; Papio hamadryas [Ogunrombi 2008]
- 3-(4-bromophenyl)-1-phenyl-4,5-dihydro-1H-pyrazole (IC50: 0.0074 mM, MAO-A; IC50: 0.087 mM, MAO-B); Bos taurus [Chimenti 2006b]
- 3-(4-bromophenyl)-5H-indeno[1,2-c]pyridazin-5-one; Homo sapiens [Novaroli 2005]
- 3-(4-chlorophenyl)-1-methyl-1H-pyrrole; Papio hamadryas [Ogunrombi 2008]
- 3-(4-chlorophenyl)-1-phenyl-4,5-dihydro-1H-pyrazole (IC50: 0.0099 mM, MAO-A; IC50: 0.1 mM, MAO-B); Bos taurus [Chimenti 2006b]
- 3-(4-chlorophenyl)-5-(4-fluorocyclohexa-1,5-dien-1-yl)-1-propionyl-4,5-dihydro-1H-pyrazole; Bos taurus [Chimenti 2008]
- 3-(4-chlorophenyl)-5-(4-methoxycyclohexa-1,5-dien-1-yl)-1-propionyl-4,5-dihydro-1H-pyrazole; Bos taurus [Chimenti 2008]
- 3-(4-chlorophenyl)-5-(4-methylcyclohexa-1,5-dien-1-yl)-1-propionyl-4,5-dihydro-1H-pyrazole; Bos taurus [Chimenti 2008]
- 3-(4-chlorophenyl)-5-cyclohexa-1,5-dien-1-yl-1-propionyl-4,5-dihydro-1H-pyrazole; Bos taurus [Chimenti 2008]
- 3-(4-fluorophenyl)-1-methyl-1H-pyrrole; Papio hamadryas [Ogunrombi 2008]
- 3-(4-fluorophenyl)-5-(2-furyl)-4,5-dihydro-1H-pyrazole-1-carbothioamide; Bos taurus [Chimenti 2005]
- 3-(4-fluorophenyl)-5-(2-naphthyl)-N-phenyl-4,5-dihydro-1H-pyrazole-1-carbothioamide; Rattus norvegicus [Koc 2014]
- 3-(4-fluorophenyl)-5-(4-acetylaminophenyl)-N-phenyl-4,5-dihydro-1H -pyrazole-1-carbothioamide; Rattus norvegicus [Koc 2014]
- 3-(4-fluorophenyl)-5-(4-acetylaminophenyl)-N-phenyl-4,5-dihydro-1H-pyrazole-1-carbothioamide; Rattus norvegicus [Koc 2014]
- 3-(4-fluorophenyl)-5-(4-methoxycyclohexa-1,5-dien-1-yl)-1-propionyl-4,5-dihydro-1H-pyrazole; Bos taurus [Chimenti 2008]
- 3-(4-fluorophenyl)-5-(4-methoxyphenyl)-N-methyl-4,5-dihydro-1H-pyrazole-1-carbothioamide; Rattus norvegicus [Koc 2014]
- 3-(4-fluorophenyl)-5-(4-methoxyphenyl)-N-phenyl-4,5-dihydro-1H-pyrazole-1-carbothioamide; Rattus norvegicus [Koc 2014]
- 3-(4-fluorophenyl)-5-(4-methylcyclohexa-1,5-dien-1-yl)-1-propionyl-4,5-dihydro-1H-pyrazole; Bos taurus [Chimenti 2008]
- 3-(4-fluorophenyl)-5-(4-methylphenyl)-4,5-dihydro-1H-pyrazole-1-carbothioamide; Bos taurus [Chimenti 2005]
- 3-(4-fluorophenyl)-5-(4-methylphenyl)-N-phenyl-4,5-dihydro-1H-pyrazole-1-carbothioamide; Rattus norvegicus [Koc 2014]
- 3-(4-fluorophenyl)-N,5-diphenyl-4,5-dihydro-1H-pyrazole-1-carbothioamide; Rattus norvegicus [Koc 2014]
- 3-(4-fluorophenyl)-N-methyl-5-(4-methylphenyl)-4,5-dihydro-1H-pyrazole-1-carbothioamide; Rattus norvegicus [Koc 2014]
- 3-(4-fluorophenyl)-N-methyl-5-(naphthalen-2-yl)-4,5-dihydro-1H-pyrazole-1-carbothioamide; Rattus norvegicus [Koc 2014]
- 3-(4-fluorophenyl)-N-methyl-5-phenyl-4,5-dihydro-1H-pyrazole-1-carbothioamide; Rattus norvegicus [Koc 2014]
- 3-(4-hydroxyphenyl)propionic acid; Homo sapiens [Dreiseitel 2009]
- 3-(4-methoxybenzoyl)-1H-indole-5,6-dicarbonitrile; Homo sapiens [Chirkova 2018]
- 3-(4-methoxybenzyl)-7-(6-(1,2,3,4-tetrahydroacridin-9-ylamino)hexyloxy)chroman-4-one; Homo sapiens [Sun 2013]
- 3-(4-methoxyphenyl)-1-methyl-1H-pyrrole; Papio hamadryas [Ogunrombi 2008]
- 3-(4-methoxyphenyl)-1-phenyl-4,5-dihydro-1H-pyrazole (IC50: 0.00011 mM, MAO-A; IC50: 0.0125 mM, MAO-B); Bos taurus [Chimenti 2006b]
- 3-(4-methoxyphenyl)-5-(4-methylcyclohexa-1,5-dien-1-yl)-1-propionyl-4,5-dihydro-1H-pyrazole; Bos taurus [Chimenti 2008]
- 3-(4-methoxyphenyl)-5H-indeno[1,2-c]pyridazin-5-one; Homo sapiens [Novaroli 2005]
- 3-(4-methylphenyl)-1-phenyl-4,5-dihydro-1H-pyrazole (IC50: 0.0069 mM, MAO-A; IC50: 0.05 mM, MAO-B); Bos taurus [Chimenti 2006b]
- 3-(4-nitrophenyl)-1-phenyl-4,5-dihydro-1H-pyrazole (IC50: 0.000086 mM, MAO-A; IC50: 0.00145 mM, MAO-B); Bos taurus [Chimenti 2006b]
- 3-(4-nitrophenyl)-5H-indeno[1,2-c]pyridazin-5-one; Homo sapiens [Novaroli 2005]
- 3-(5-oxo-5H-indeno[1,2-c]pyridazin-3-yl)benzonitrile; Homo sapiens [Novaroli 2005]
- 3-(benzyloxy)-5-nitro-1H-indazole; Homo sapiens [BRENDA reference 712076]
- 3-(benzyloxy)-5H-indeno[1,2-c]pyridazin-5-one; Rattus norvegicus [Carotti 2007]
- 3-(benzyloxy)-6a,10a-dihydro-6H-benzo[c]chromen-6-one; Homo sapiens [Novaroli 2005]
- 3-(phenoxymethyl)-5H-indeno[1,2-c]pyridazin-5-one; Rattus norvegicus [Carotti 2007]
- 3-[(1-methylethyl)amino]-4-aminomethylpyridine dihydrochloride; Rattus norvegicus [Bertini 2005]
- 3-[(2-methyl-1H-indol-5-yl)carbamoyl]benzene-1-sulfonic acid; Homo sapiens [Prins 2010]
- 3-[(4-fluorophenoxy)methyl]-5H-indeno[1,2-c]pyridazin-5-one (12% inhibition at 0.01 mM); Rattus norvegicus [Carotti 2007]
- 3-[(E)-(2,4-dioxo-1,3-thiazolidin-5-ylidene)amino]benzoic acid (R598127); Homo sapiens [Geldenhuys 2010]
- 3-[(E)-(prop-2-yn-1-ylimino)methyl]naphthalen-2-ol; Homo sapiens [Jia 2010]
- 3-[(E)-2-phenylvinyl]-5H-indeno[1,2-c]pyridazin-5-one; Homo sapiens [Novaroli 2005]
- 3-[2-(ethylamino)-2-oxoethyl]-1-benzofuran-6-yl 3-chlorobenzenesulfonate (17% inhibition of isoform MAO-A at 0.01 mM); Rattus norvegicus [Pisani 2013]
- 3-[2-(methylamino)-2-oxoethyl]-1-benzofuran-6-yl 3-chlorobenzenesulfonate (31% inhibition of isoform MAO-A at 0.01 mM); Rattus norvegicus [Pisani 2013]
- 3-[4-(trifluoromethyl)phenyl]-5H-indeno[1,2-c]pyridazin-5-one; Homo sapiens [Novaroli 2005]
- 3-[[4-(trifluoromethyl)phenoxy]methyl]-5H-indeno[1,2-c]pyridazin-5-one (48% inhibition at 0.01 mM); Rattus norvegicus [Carotti 2007]
- 3-acetyl-1-(acetyloxy)-2-(4-methoxyphenyl)-1H-indole-5,6-dicarbonitrile; Homo sapiens [Chirkova 2018]
- 3-acetyl-1-(acetyloxy)-2-(thiophen-2-yl)-1H-indole-5,6-dicarbonitrile; Homo sapiens [Chirkova 2018]
- 3-acetyl-1-(acetyloxy)-2-phenyl-1H-indole-5,6-dicarbonitrile; Homo sapiens [Chirkova 2018]
- 3-acetyl-1-hydroxy-2-(4-methoxyphenyl)-1H-indole-5,6-dicarbonitrile; Homo sapiens [Chirkova 2018]
- 3-acetyl-1-hydroxy-2-(4-methylphenyl)-1H-indole-5,6-dicarbonitrile; Homo sapiens [Chirkova 2018]
- 3-acetyl-1-hydroxy-2-(thiophen-2-yl)-1H-indole-5,6-dicarbonitrile; Homo sapiens [Chirkova 2018]
- 3-acetyl-1-hydroxy-2-phenyl-1H-indole-5,6-dicarbonitrile; Homo sapiens [Chirkova 2018]
- 3-amino-4-aminomethylpyridine dihydrochloride; Rattus norvegicus [Bertini 2005]
- 3-benzoyl-1-hydroxy-1H-indole-5,6-dicarboxylic acid; Homo sapiens [Chirkova 2018]
- 3-benzoyl-1-hydroxypyrrolo[3,4-f]indole-5,7(1H,6H)-dione; Homo sapiens [Chirkova 2018]
- 3-benzyl-5-nitro-1H-indazole; Homo sapiens [BRENDA reference 712076]
- 3-benzyl-5H-indeno[1,2-c]pyridazin-5-one; Homo sapiens [Novaroli 2005]
- 3-bromo-1-hydroxy-2-(4-methoxyphenyl)-2,3-dihydropyrrolo[3,4-f]indole-5,7(1H,6H)-dione; Homo sapiens [Chirkova 2018]
- 3-bromo-1-hydroxy-2-(4-methylphenyl)-2,3-dihydropyrrolo[3,4-f]indole-5,7(1H,6H)-dione; Homo sapiens [Chirkova 2018]
- 3-bromo-1-hydroxy-2-phenyl-2,3-dihydropyrrolo[3,4-f]indole-5,7(1H,6H)-dione; Homo sapiens [Chirkova 2018]
- 3-bromo-1-methoxy-2-(4-methoxyphenyl)-2,3-dihydropyrrolo[3,4-f]indole-5,7(1H,6H)-dione; Homo sapiens [Chirkova 2018]
- 3-bromo-1-methoxy-6-methyl-2-(4-methylphenyl)-2,3-dihydropyrrolo[3,4-f]indole-5,7(1H,6H)-dione; Homo sapiens [Chirkova 2018]
- 3-butanoyl-1-(butanoyloxy)-2-(4-methylphenyl)-1H-indole-5,6-dicarbonitrile; Homo sapiens [Chirkova 2018]
- 3-butanoyl-1-(butanoyloxy)-2-(thiophen-2-yl)-1H-indole-5,6-dicarbonitrile; Homo sapiens [Chirkova 2018]
- 3-chloro-N-(2-methyl-1H-indol-5-yl)benzamide; Homo sapiens [Prins 2010]
- 3-chlorobenzoic acid 2-oxo-2,3-dihydro-benzofuran-5-yl ester; Homo sapiens [Prins 2010]
- 3-cycloheptylamino-4-aminomethylpyridine dihydrochloride monohydrate; Rattus norvegicus [Bertini 2005]
- 3-cyclohexylamino-4-aminomethylpyridine dihydrochloride monohydrate; Rattus norvegicus [Bertini 2005]
- 3-cyclohexylmethylamino-4-aminomethylpyridine dihydrochloride monohydrate; Rattus norvegicus [Bertini 2005]
- 3-cyclopentylamino-4-aminomethylpyridine dihydrochloride hemihydrate; Rattus norvegicus [Bertini 2005]
- 3-cyclopropylamino-4-aminomethylpyridine dihydrochloride sesquihydrate; Rattus norvegicus [Bertini 2005]
- 3-ethylamino-4-aminomethylpyridine dihydrochloride; Rattus norvegicus [Bertini 2005]
- 3-hydroxyphenylacetic acid; Homo sapiens [Dreiseitel 2009]
- 3-methoxy-1-methyl-5-nitro-1H-indazole (inhibits MAO-B by 52% at 0.015 mM); Homo sapiens [BRENDA reference 712076]
- 3-methoxy-5-nitro-1H-indazole; Homo sapiens [BRENDA reference 712076]
- 3-methoxyphenol (IC50: 0.024 mM, monoamine oxidase A); Homo sapiens [Tao 2005]
- 3-methyl-5-nitro-1H-indazole; Homo sapiens [BRENDA reference 712076]
- 3-methyl-8-(4,4,4-trifluoro-butoxy)indeno[1.2-c]pyridazin-5-one (the experimentally tested model compound is docked computationally to the active site of the MAO-B enzyme. The AutoDock 3.0.5 program is employed to perform automated molecular docking. The free energies of binding and inhibition constants (Ki) of the docked compounds are calculated by the Lamarckian Genetic Algorithm of AutoDock 3.0.5. Excellent to good correlations between the calculated and experimental Ki values are obtained); Homo sapiens [Toprakci 2005]
- 3-methylamino-4-aminomethylpyridine dihydrochloride; Rattus norvegicus [Bertini 2005]
- 3-oxo-2,3-dihydro-1-benzofuran-6-yl 3-chlorobenzenesulfonate; Rattus norvegicus [Pisani 2013]

References:
[Erwin 1967] Erwin, V.G.; Hellerman, L. Mitochondrial monoamine oxidase. I. Purification and characterization of the bovine kidney enzyme (1967), J. Biol. Chem., 242, 4230-4238.
[Vintem 2005] Vintem, A.P.; Price, N.T.; Silverman, R.B.; Ramsay, R.R. Mutation of surface cysteine 374 to alanine in monoamine oxidase A alters substrate turnover and inactivation by cyclopropylamines (2005), Bioorg. Med. Chem., 13, 3487-3495.
[Tao 2005] Tao, G.; Irie, Y.; Li, D.J.; Keung, W.M. Eugenol and its structural analogs inhibit monoamine oxidase A and exhibit antidepressant-like activity (2005), Bioorg. Med. Chem., 13, 4777-4788.
[Novaroli 2005] Novaroli, L.; Reist, M.; Favre, E.; Carotti, A.; Catto, M.; Carrupt, P.A. Human recombinant monoamine oxidase B as reliable and efficient enzyme source for inhibitor screening (2005), Bioorg. Med. Chem., 13, 6212-6217.
[Toprakci 2005] Toprakci, M.; Yelekci, K. Docking studies on monoamine oxidase-B inhibitors: estimation of inhibition constants (K(i)) of a series of experimentally tested compounds (2005), Bioorg. Med. Chem. Lett., 15, 4438-4446.
[Chimenti 2006b] Chimenti, F.; Bolasco, A.; Manna, F.; Secci, D.; Chimenti, P.; Granese, A.; Befani, O.; Turini, P.; Cirilli, R.; La Torre, F.; Alcaro, S.; Ortuso, F.; Langer, T. Synthesis, biological evaluation and 3D-QSAR of 1,3,5-trisubstituted-4,5-dihydro-(1H)-pyrazole derivatives as potent and highly selective monoamine oxidase A inhibitors (2006), Curr. Med. Chem., 13, 1411-1428.
[Bertini 2005] Bertini, V.; Buffoni, F.; Ignesti, G.; Picci, N.; Trombino, S.; Iemma, F.; Alfei, S.; Pocci, M.; Lucchesini, F.; De Munno, A. Alkylamino derivatives of 4-aminomethylpyridine as inhibitors of copper-containing amine oxidases (2005), J. Med. Chem., 48, 664-670.
[Chimenti 2005] Chimenti, F.; Maccioni, E.; Secci, D.; Bolasco, A.; Chimenti, P.; Granese, A.; Befani, O.; Turini, P.; Alcaro, S.; Ortuso, F.; Cirilli, R.; La Torre, F.; Cardia, M.C.; Distinto, S. Synthesis, molecular modeling studies, and selective inhibitory activity against monoamine oxidase of 1-thiocarbamoyl-3,5-diaryl-4,5-dihydro-(1H)-pyrazole derivatives (2005), J. Med. Chem., 48, 7113-7122.
[Catto 2006] Catto, M.; Nicolotti, O.; Leonetti, F.; Carotti, A.; Favia, A.D.; Soto-Otero, R.; Mendez-Alvarez, E.; Carotti, A. Structural insights into monoamine oxidase inhibitory potency and selectivity of 7-substituted coumarins from ligand- and target-based approaches (2006), J. Med. Chem., 49, 4912-4925.
[van den Berg 2007] van den Berg, D.; Zoellner, K.R.; Ogunrombi, M.O.; Malan, S.F.; TerreBlanche, G.; Castagnoli, N.; Bergh, J.J.; Petzer, J.P. Inhibition of monoamine oxidase B by selected benzimidazole and caffeine analogues (2007), Bioorg. Med. Chem., 15, 3692-3702.
[Ogunrombi 2008] Ogunrombi, M.O.; Malan, S.F.; Terreblanche, G.; Castagnoli, N.; Bergh, J.J.; Petzer, J.P. Structure-activity relationships in the inhibition of monoamine oxidase B by 1-methyl-3-phenylpyrroles (2008), Bioorg. Med. Chem., 16, 2463-2472.
[Dunkel 2008] Dunkel, P.; Gelain, A.; Barlocco, D.; Haider, N.; Gyires, K.; Sperlagh, B.; Magyar, K.; Maccioni, E.; Fadda, A.; Matyus, P. Semicarbazide-sensitive amine oxidase/vascular adhesion protein 1: recent developments concerning substrates and inhibitors of a promising therapeutic target (2008), Curr. Med. Chem., 15, 1827-1839.
[Chimenti 2008] Chimenti, F.; Fioravanti, R.; Bolasco, A.; Manna, F.; Chimenti, P.; Secci, D.; Rossi, F.; Turini, P.; Ortuso, F.; Alcaro, S.; Cardia, M.C. Synthesis, molecular modeling studies and selective inhibitory activity against MAO of N1-propanoyl-3,5-diphenyl-4,5-dihydro-(1H)-pyrazole derivatives (2008), Eur. J. Med. Chem., 43, 2262-2267.
[Carotti 2007] Carotti, A.; Catto, M.; Leonetti, F.; Campagna, F.; Soto-Otero, R.; Mendez-Alvarez, E.; Thull, U.; Testa, B.; Altomare, C. Synthesis and monoamine oxidase inhibitory activity of new pyridazine-, pyrimidine- and 1,2,4-triazine-containing tricyclic derivatives (2007), J. Med. Chem., 50, 5364-5371.
[Chimenti 2007] Chimenti, F.; Maccioni, E.; Secci, D.; Bolasco, A.; Chimenti, P.; Granese, A.; Befani, O.; Turini, P.; Alcaro, S.; Ortuso, F.; Cardia, M.C.; Distinto, S. Selective inhibitory activity against MAO and molecular modeling studies of 2-thiazolylhydrazone derivatives (2007), J. Med. Chem., 50, 707-712.
[La Regina 2007] La Regina, G.; Silvestri, R.; Artico, M.; Lavecchia, A.; Novellino, E.; Befani, O.; Turini, P.; Agostinelli, E. New pyrrole inhibitors of monoamine oxidase: synthesis, biological evaluation, and structural determinants of MAO-A and MAO-B selectivity (2007), J. Med. Chem., 50, 922-931.
[Sunal 2007] Sunal, S.G.; Yabanoglu, S.; Yesilada, A.; Ucar, G. Monoamine oxidase inhibitory activities of novel 3,4-dihydroquinolin-(1H)-2-one derivatives (2007), J. Neural Transm., 114, 717-719.
[Gooden 2008] Gooden, D.M.; Schmidt, D.M.; Pollock, J.A.; Kabadi, A.M.; McCafferty, D.G. Facile synthesis of substituted trans-2-arylcyclopropylamine inhibitors of the human histone demethylase LSD1 and monoamine oxidases A and B (2008), Bioorg. Med. Chem. Lett., 18, 3047-3051.
[Petzer 2009] Petzer, J.P.; Castagnoli, N.; Schwarzschild, M.A.; Chen, J.F.; Van der Schyf, C.J. Dual-target-directed drugs that block monoamine oxidase B and adenosine A(2A) receptors for Parkinsons disease (2009), Neurotherapeutics, 6, 141-151.
[Jia 2010] Jia, Z.; Wei, S.; Zhu, Q. Monoamine oxidase inhibitors: benzylidene-prop-2-ynyl-amines analogues (2010), Biol. Pharm. Bull., 33, 725-728.
[Geldenhuys 2010] Geldenhuys, W.J.; Darvesh, A.S.; Funk, M.O.; Van der Schyf, C.J.; Carroll, R.T. Identification of novel monoamine oxidase B inhibitors by structure-based virtual screening (2010), Bioorg. Med. Chem. Lett., 20, 5295-5298.
[Goekhan-Kelekci 2009] Goekhan-Kelekci, N.; Simsek, O.O.; Ercan, A.; Yelekci, K.; Sahin, Z.S.; I?ik, S.; Ucar, G.; Bilgin, A.A. Synthesis and molecular modeling of some novel hexahydroindazole derivatives as potent monoamine oxidase inhibitors (2009), Bioorg. Med. Chem., 17, 6761-6772.
[Luehr 2010] Luehr, S.; Vilches-Herrera, M.; Fierro, A.; Ramsay, R.R.; Edmondson, D.E.; Reyes-Parada, M.; Cassels, B.K.; Iturriaga-Vasquez, P. 2-Arylthiomorpholine derivatives as potent and selective monoamine oxidase B inhibitors (2010), Bioorg. Med. Chem., 18, 1388-1395.
[Shi 2010] Shi, L.; Yang, Y.; Li, Z.L.; Zhu, Z.W.; Liu, C.H.; Zhu, H.L. Design of novel nicotinamides as potent and selective monoamine oxidase a inhibitors (2010), Bioorg. Med. Chem., 18, 1659-1664.
[Chimenti 2010a] Chimenti, F.; Secci, D.; Bolasco, A.; Chimenti, P.; Granese, A.; Carradori, S.; Maccioni, E.; Cardia, M.C.; Yanez, M.; Orallo, F.; Alcaro, S.; Ortuso, F.; Cirilli, R.; Ferretti, R.; Distinto, S.; Kirchmair, J.; Langer, T. Synthesis, semipreparative HPLC separation, biological evaluation, and 3D-QSAR of hydrazothiazole derivatives as human monoamine oxidase B inhibitors (2010), Bioorg. Med. Chem., 18, 5063-5070.
[Ke 2009] Ke, S.; Qian, X.; Liu, F.; Wang, N.; Yang, Q.; Li, Z. Novel 4H-1,3,4-oxadiazin-5(6H)-ones with hydrophobic and long alkyl chains: design, synthesis, and bioactive diversity on inhibition of monoamine oxidase, chitin biosynthesis and tumor cell (2009), Eur. J. Med. Chem., 44, 2113-2121.
[Prins 2010] Prins, L.H.; Petzer, J.P.; Malan, S.F. Inhibition of monoamine oxidase by indole and benzofuran derivatives (2010), Eur. J. Med. Chem., 45, 4458-4466.
[BRENDA reference 712076] BRENDA reference 712076 
[Chimenti 2009a] Chimenti, F.; Secci, D.; Bolasco, A.; Chimenti, P.; Bizzarri, B.; Granese, A.; Carradori, S.; Yanez, M.; Orallo, F.; Ortuso, F.; Alcaro, S. Synthesis, molecular modeling, and selective inhibitory activity against human monoamine oxidases of 3-carboxamido-7-substituted coumarins (2009), J. Med. Chem., 52, 1935-1942.
[Pisani 2009] Pisani, L.; Muncipinto, G.; Miscioscia, T.F.; Nicolotti, O.; Leonetti, F.; Catto, M.; Caccia, C.; Salvati, P.; Soto-Otero, R.; Mendez-Alvarez, E.; Passeleu, C.; Carotti, A. Discovery of a novel class of potent coumarin monoamine oxidase B inhibitors: development and biopharmacological profiling of 7-[(3-chlorobenzyl)oxy]-4-[(methylamino)methyl]-2H-chromen-2-one methanesulfonate (NW-1772) as a highly potent, selective, revers (2009), J. Med. Chem., 52, 6685-6706.
[Dreiseitel 2009] Dreiseitel, A.; Korte, G.; Schreier, P.; Oehme, A.; Locher, S.; Domani, M.; Hajak, G.; Sand, P.G. Berry anthocyanins and their aglycons inhibit monoamine oxidases A and B (2009), Pharmacol. Res., 59, 306-311.
[Ramsay 2011] Ramsay, R.R.; Olivieri, A.; Holt, A. An improved approach to steady-state analysis of monoamine oxidases (2011), J. Neural Transm., 118, 1003-1019.
[McDonald 2010] McDonald, G.R.; Olivieri, A.; Ramsay, R.R.;, Holt, A. On the formation and nature of the imidazoline I2 binding site on human monoamine oxidase-B (2010), Pharmacol. Res., 62, 475-488.
[Cui 2013] Cui, Z.; Zhang, Y.; Inoue, H.; Yogo, S.; Hirasawa, E. Purification and molecular analysis of a monoamine oxidase isolated from Narcissus tazetta (2013), Biosci. Biotechnol. Biochem., 77, 1728-1733.
[Pisani 2013] Pisani, L.; Barletta, M.; Soto-Otero, R.; Nicolotti, O.; Mendez-Alvarez, E.; Catto, M.; Introcaso, A.; Stefanachi, A.; Cellamare, S.; Altomare, C.; Carotti, A. Discovery, biological evaluation, and structure-activity and -selectivity relationships of 6'-substituted (E)-2-(benzofuran-3(2H)-ylidene)-N-methylacetamides, a novel class of potent and selective monoamine oxidase inhibitors (2013), J. Med. Chem., 56, 2651-2664.
[Sun 2013] Sun, Y.; Chen, J.; Chen, X.; Huang, L.; Li, X. Inhibition of cholinesterase and monoamine oxidase-B activity by tacrine-homoisoflavonoid hybrids (2013), Bioorg. Med. Chem., 21, 7406-7417 .
[Koc 2014] Koc, G.?.; Tan, O.U.; Ucar, G.; Yildirim, E.; Erol, K.; Palaska, E. Synthesis and monoamine oxidase inhibitory activities of some 3-(4-fluorophenyl)-5-aryl-n-substituted-4,5-dihydro-(1H)-pyrazole-1-carbothioamide derivatives (2014), Drug Res., 64, 591-598 .
[Qazi 2021] Qazi, S.; Naz, A.; Hameed, A.; Osra, F.; Jalil, S.; Iqbal, J.; Shah, S.; Mirza, A. Semicarbazones, thiosemicarbazone, thiazole and oxazole analogues as monoamine oxidase inhibitors Synthesis, characterization, biological evaluation, molecular docking, and kinetic studies (2021), Bioorg. Chem., 115, 116165 .
[Chirkova 2018] Chirkova, Z.; Kabanova, M.; Filimonov, S.; Abramov, I.; Petzer, A.; Engelbrecht, I.; Petzer, J.; Yu Suponitsky, K.; Veselovsky, A. An investigation of the monoamine oxidase inhibition properties of pyrrolo[3,4-f]indole-5,7-dione and indole-5,6-dicarbonitrile derivatives (2018), Drug Dev. Res., 79, 81-93 .
[Ramsay 2018] Ramsay, R.; Albreht, A. Kinetics, mechanism, and inhibition of monoamine oxidase (2018), J. Neural Transm., 125, 1659-1683 .